Relations of Homo sapiens AP1M1 in Comparative Toxicogenomics Database, through Pathway Commons
This database curates links between chemicals and genes. Its gene-to-gene pairs are inferred by rule, often only because both genes are linked to the same chemical, so the cited papers may not show a direct effect.

AP1M1 is affected by 4,4'-sulfonyldiphenol [PMID 34186270]; Aflatoxin B2 alpha [PMID 30157460]; Bisphenol B [PMID 34186270]; CGP 52608 [PMID 28238834]; Enterolactone [PMID 19167446]; N(alpha)-methyl-L-tryptophan [PMID 31054353]; Yessotoxin [PMID 30679557]; acrylamide [PMID 32763439]; benzo[a]pyrene diol epoxide I [PMID 19150397]; benzo[e]pyrene [PMID 30157460]; bis(2-ethylhexyl) phthalate [PMID 31163220]; bisphenol A [PMID 31601247, 31675489, 34186270]; bisphenol F [PMID 34186270]; caffeine [PMID 35688186]; cannabidiol [PMID 34122009]; coumestrol [PMID 19167446]; cyclosporin A [PMID 20106945]; diazinon [PMID 22964155]; ethyl methanesulfonate [PMID 23649840]; gallic acid [PMID 34408198]; ivermectin [PMID 32959892]; methapyrilene [PMID 30157460]; paracetamol [PMID 21420995, 33387578]; perfluorooctanoic acid [PMID 26879310]; sodium arsenite [PMID 34032870].
AP1M1 is affected by sunitinib [PMID 31533062]; torkinib [PMID 30679557].
AP1M1 is in a complex with RORA.